Inhibition of SMDT1/EMRE and MCU following cleavage by the m-AAA protease complex (composed of AFG3L2 and SPG7) (Human).
GO-CAM causal activity model. Organism: Homo sapiens.

Steps, upstream to downstream:
1. metalloendopeptidase activity, enabled by AFG3L2 [direct assay: PMID 27642048, PMID 28396416]
   input: SMDT1 [PMID 27642048, PMID 28396416]
   occurs in: mitochondrial inner membrane [PMID 37917749]
   part of: regulation of calcium import into the mitochondrion [PMID 27642048, PMID 28396416]
   directly negatively regulates (-) step 3 (SMDT1 protein-macromolecule adaptor activity) [direct assay: PMID 27642048, PMID 28396416]

2. metalloendopeptidase activity, enabled by SPG7 [direct assay: PMID 28396416]
   input: SMDT1 [PMID 28396416]
   occurs in: mitochondrial inner membrane [PMID 9635427]
   part of: regulation of calcium import into the mitochondrion [PMID 28396416]
   directly negatively regulates (-) step 3 (SMDT1 protein-macromolecule adaptor activity) [direct assay: PMID 28396416]

3. protein-macromolecule adaptor activity, enabled by SMDT1 [direct assay: PMID 32494073]
   input: MICU1 [PMID 32494073]; MCU [PMID 32494073]
   occurs in: mitochondrial inner membrane [PMID 24231807, PMID 27099988]
   part of: calcium import into the mitochondrion [PMID 22925203, PMID 27099988, PMID 27642048]
   directly positively regulates (+) step 4 (MICU1 calcium ion sensor activity) [direct assay: PMID 32494073]

4. calcium ion sensor activity, enabled by MICU1 [direct assay: PMID 32494073]
   occurs in: mitochondrial inner membrane [PMID 32494073]
   part of: calcium import into the mitochondrion [PMID 32494073]
   directly positively regulates (+) step 7 (MCU calcium channel activity) [direct assay: PMID 32494073]; step 5 (MICU2 calcium ion sensor activity) [direct assay: PMID 32494073]

5. calcium ion sensor activity, enabled by MICU2 [direct assay: PMID 32494073]
   occurs in: mitochondrial inner membrane [PMID 32494073]
   part of: calcium import into the mitochondrion [PMID 32494073]
   directly positively regulates (+) step 7 (MCU calcium channel activity) [direct assay: PMID 32494073]

6. metalloendopeptidase activity, enabled by SPG7 [direct assay: PMID 31097542]
   input: MCU [PMID 31097542]
   occurs in: mitochondrial inner membrane [PMID 9635427]
   part of: regulation of calcium import into the mitochondrion [PMID 31097542]
   directly negatively regulates (-) step 7 (MCU calcium channel activity) [direct assay: PMID 31097542]

7. calcium channel activity, enabled by MCU [direct assay, mutant phenotype: PMID 21685888, PMID 23755363, PMID 24560927]
   calcium(2+) (located in mitochondrial intermembrane space) => calcium(2+) (located in mitochondrial matrix) [PMID 21685888, PMID 23755363, PMID 24560927]
   occurs in: mitochondrial inner membrane [PMID 21685886, PMID 21685888, PMID 23755363]
   part of: calcium import into the mitochondrion [PMID 22925203, PMID 23755363]

Gene products: AFG3L2, MCU, MICU1, MICU2, SMDT1, SPG7